# peripheral membrane protein
Organism: Homo sapiens
Source: Ramilowski location, location

Members (642):
- ACBD3, ACSBG2, ACY3, ADA, ADCY10, ADD1, ADD2, ADD3, ADI1, AIF1, AIF1L, AKT2, AKT3, AKTIP, ALOX5, AMER1, AMER2, AMPH, ANKFY1, ANOS1, AOC2, AP1B1, AP1G1, AP1G2, AP1M1, AP1M2, AP1S1, AP1S2, AP1S3, AP2A1, AP2A2, AP2B1, AP2M1, AP2S1, AP3B1, AP3B2, AP3D1, AP3S1, AP3S2, AP5M1, AP5S1, APC2, APOBR, APPL1, APPL2, ARAP1, ARCN1, ARFGAP2, ARFGAP3, ARHGAP15
- ARHGAP17, ARHGAP21, ARHGAP5, ARHGEF4, ARL1, ARL3, ARL6, ASAP2, ATAD3B, ATG12, ATG14, ATG2A, ATG2B, ATP5F1A, ATP6V0D1, ATP6V1B1, ATP6V1B2, ATP6V1D, ATXN2L, AVEN, BAIAP2, BAIAP2L2, BCL2L2, BECN1, BIN2, BLOC1S6, BTK, C1QBP, CACNB1, CACNB2, CADPS, CADPS2, CAMK2B, CAMK2D, CAMK2G, CAV1, CAV2, CCDC91, CDC42BPB, CDC42EP1, CDC42EP2, CDC42EP3, CDC42EP4, CDK14, CDK16, CDK5, CERK, CFL1, CHMP1A, CHMP2A
- CKMT1A, CKMT2, CLCA1, CLINT1, CLIP1, CLTA, CLTB, CLTC, CLTCL1, CLU, CLVS1, CLVS2, CNKSR2, COBL, COG1, COG2, COG3, COG4, COG5, COG7, COG8, COL6A2, COPA, COPB1, COPB2, COPE, COPG1, COPG2, COPZ1, COPZ2, COQ10A, COQ10B, COQ4, COQ7, COTL1, CPAMD8, CPT2, CRAT, CRCP, CTNNA1, CTNNA2, CTNNAL1, CYLD, CYP19A1, CYP1A1, CYP1A2, CYP1B1, CYP21A2, CYP26A1, CYP2A13
- CYP2A6, CYP2A7, CYP2B6, CYP2C18, CYP2C19, CYP2C8, CYP2C9, CYP2D6, CYP2E1, CYP2F1, CYP2J2, CYP2R1, CYP2S1, CYP39A1, CYP3A43, CYP3A5, CYP3A7, CYP4A11, CYP4B1, CYP4F2, CYP7A1, CYP7B1, DAPP1, DBNL, DCTN2, DDN, DDX19A, DDX19B, DENND1A, DGKD, DGKK, DHDDS, DLC1, DLG4, DLG5, DMD, DMXL2, DNM1L, DOCK2, DOCK4, DOK3, DTL, DTNBP1, DUSP21, DVL1, DVL2, EEA1, EHD1, EHD2, EHD3
- EHD4, EIF5A, EIF5A2, EIF5AL1, EPB41L3, EPS15, ERAL1, ERO1A, ERO1B, ERRFI1, ESR1, EZR, FAM120A, FAM169A, FARP1, FBXO2, FCHO1, FCHO2, FECH, FER, FERMT1, FERMT2, FES, FGFBP1, FGR, FIBP, FLNC, FLOT1, FLOT2, FMN1, FMN2, FNBP1, FNBP1L, FRMD6, FRMPD1, GAD2, GAP43, GAPVD1, GATM, GBA1, GBA2, GCA, GCC2, GEM, GGA1, GGA2, GGA3, GIPC1, GK, GK2
- GNPAT, GNPNAT1, GOLGA1, GOLGA2, GOLGA3, GOLGA4, GOLGA8B, GOLPH3, GOLPH3L, GOPC, GORASP1, GORASP2, GPHN, GPSM1, GRB14, GRB7, GRK5, GUF1, HCLS1, HERC1, HGS, HMGCLL1, HMOX1, HPSE, HSD17B6, IBTK, ILK, INPP5B, INPP5D, INPP5E, INPPL1, IRS4, JAK1, JAKMIP1, JUP, KARS1, KRIT1, LAMTOR2, LAMTOR3, LANCL1, LCP1, LIMS1, LIMS2, LIN7A, LIN7B, LIN7C, LIPH, LITAF, LRP1, LRRC1
- LRRK2, LSP1, LSS, MAGI1, MAGI3, MAP3K13, MAP3K7, MAPKAP1, MAPT, MARK1, MARK2, MARK3, MAST1, MAST2, MBP, MCF2L, MED28, MELK, MFGE8, MITD1, MOB4, MPDZ, MPP7, MSN, MTARC2, MTG1, MTHFD2L, MTM1, MTMR1, MTMR2, MTMR3, MTMR4, MTOR, MX1, MYH7B, MYLIP, MYO1G, MYO6, MYZAP, N4BP3, NAPA, NCS1, NDUFA12, NDUFA2, NDUFA4, NDUFA5, NDUFA6, NDUFA7, NDUFB10, NDUFB2
- NDUFB9, NDUFS2, NDUFS4, NDUFS6, NDUFV1, NDUFV3, NEU1, NEU3, NEU4, NF2, NHERF1, NHERF2, NHERF4, NHS, NKTR, NOA1, NOS1, NOSTRIN, NOXO1, NR3C2, NSMF, NUCB1, NUCB2, NUMB, NUP155, NUP205, NUP35, NUP42, NUP50, NUP54, NUP58, NUP93, NUP98, OSBP, OSBP2, OTOG, PACSIN1, PACSIN2, PACSIN3, PALS1, PAM16, PARVA, PARVB, PARVG, PCSK6, PDCD10, PDCD6, PDE4A, PDPK1, PDXP
- PEF1, PEX14, PEX5, PHLDA3, PHLDB2, PHLPP1, PHLPP2, PI4KB, PIP5K1C, PITPNM1, PITPNM2, PJA2, PKMYT1, PKN1, PKP4, PLA2G2A, PLA2G4B, PLA2G4D, PLA2G4E, PLA2G4F, PLA2G6, PLCB3, PLCD3, PLEK2, PLEKHA1, PLEKHA3, PLEKHA8, PLEKHB2, PLEKHH2, PLIN2, PLIN3, PLOD1, PLOD2, PLOD3, PML, PNKD, PNPT1, PON2, POR, POTED, PPOX, PRKCA, PRKCD, PRKCQ, PTGS1, PTGS2, PTK2, PTK2B, PTPN1, PTPN3
- PTPN4, PXK, RAB11A, RAB11FIP2, RAB11FIP3, RAB11FIP4, RAB11FIP5, RAB4A, RACK1, RALBP1, RANGAP1, RAP1GAP, RAPH1, RAPSN, RASA4, RASGRF2, RASGRP1, RASGRP2, RB1CC1, RDH5, RDX, RFFL, RGS6, RGS9, RINT1, RND3, RNF34, ROCK1, RSAD2, RUFY1, S100A12, S100A6, S100A8, S100A9, SBF2, SCGN, SCOC, SCRIB, SCUBE1, SDCBP, SDHA, SDHB, SEC13, SEC16A, SEC23A, SEC23IP, SEC31A, SEC31B, SENP2, SGIP1
- SH3GL2, SH3GLB1, SH3KBP1, SHB, SIPA1, SMAP1, SMCP, SMURF1, SNAP23, SNAP29, SNAP91, SNAPIN, SNTA1, SNTB1, SNTB2, SNTG2, SNX1, SNX10, SNX11, SNX12, SNX13, SNX15, SNX16, SNX17, SNX18, SNX19, SNX2, SNX20, SNX21, SNX22, SNX24, SNX25, SNX27, SNX4, SNX5, SNX6, SNX7, SNX8, SNX9, SOCS7, SORD, SPG21, SPIRE1, SPIRE2, SPRED1, SPRED2, SPRY1, SPRY3, SPRY4, SPTBN1
- SRI, SRPRA, STAM, STAM2, STAMBP, STARD13, STK10, STMN2, STOM, STOML2, STXBP1, STXBP6, SVEP1, SVIL, SYCN, SYMPK, SYN3, SYTL1, TAB2, TAMALIN, TAOK3, TAX1BP3, TBC1D30, TEC, THEM4, TIMM10, TIMM10B, TIMM13, TIMM8A, TIMM8B, TIMM9, TJP1, TJP2, TJP3, TLN1, TLN2, TNK1, TNK2, TNKS, TNKS2, TNS2, TOM1L1, TOMM34, TPR, TRAF4, TRIP11, TSC1, TSC2, TSG101, TUB
- TULP1, TXK, UBE2D3, UBXN4, ULK2, UNC13D, UQCRC2, USO1, USP14, USP8, UTRN, VAT1, VCL, VEPH1, VHL, VPS11, VPS16, VPS18, VPS26A, VPS26B, VPS28, VPS29, VPS33A, VPS33B, VPS35, VPS37A, VPS37B, VPS39, VPS4A, VPS4B, VPS52, VPS53, WDFY3, WIPI1, WIPI2, YRDC, ZAP70, ZFYVE16, ZMYND19, ZNRF1, ZNRF2, ZW10